Organism: Homo sapiens

Regulation collected from pathway and interaction resources:
- ZNF263 (Zinc finger protein 263) regulates transcription of [this gene product] [ENCODE-proximal, HOCOMOCO, JASPAR, PAZAR, DoRothEA confidence C; PMID 19887448]
- Binding partners, no direction known: SMAD9 [HPRD, SPIKE; PMID 15231748]

Intercellular roles and location: intracellular, transmembrane, transmembrane predicted

Target: MAN1A2
Identifier: O60476
Protein name: Mannosyl-oligosaccharide 1,2-alpha-mannosidase IB